MNXR130825: beta-glucosidase

Reaction: beta-D-glucose + heptan-1-ol = N-Heptyl-beta-D-glucoside + H2O
Mass and charge balanced.
Compounds:
- beta-D-glucose (MNXM1364060; chebi:15903), C6H12O6, charge 0, SMILES OC[C@H]1O[C@@H](O)[C@H](O)[C@@H](O)[C@@H]1O
- heptan-1-ol (MNXM18347; chebi:43003), C7H16O, charge 0, SMILES CCCCCCCO
- N-Heptyl-beta-D-glucoside (MNXM168563; sabiorkM:27026), C13H26O6, charge 0, SMILES CCCCCCCOC1OC(CO)C(O)C(O)C1O
- H2O (WATER; mnx:WATER), H2O, charge 0, SMILES [H]O[H]
EC numbers: 3.2.1.21 (beta-glucosidase)

The same reaction in each source database:
- SABIO-RK 11824: H2O + N-Heptyl-beta-D-glucoside = beta-D-Glucose + Heptanol
